Pathway: methanogenesis from CO(2)
Organism: Methanosphaerula palustris (strain ATCC BAA-1556 / DSM 19958 / E1-9c)

Class: One-carbon metabolism

Sub-pathway: 5,10-methenyl-5,6,7,8-tetrahydromethanopterin from CO(2)
Step 3 of 3: Methenyltetrahydromethanopterin cyclohydrolase, gene mch (Mpal_2022), UniProt B8GDH2, EC 3.5.4.27
  5,10-methenyl-5,6,7,8-tetrahydromethanopterin + H2O = N(5)-formyl-5,6,7,8-tetrahydromethanopterin + H(+) [RHEA:19053]
  Location: Cytoplasm
  Function: Catalyzes the reversible interconversion of 5-formyl-H(4)MPT to methenyl-H(4)MPT(+).
  Evidence for the pathway: by sequence model

Sub-pathway: 5,10-methylene-5,6,7,8-tetrahydromethanopterin from 5,10-methenyl-5,6,7,8-tetrahydromethanopterin (coenzyme F420 route)
Step 1 of 1: F420-dependent methylenetetrahydromethanopterin dehydrogenase, gene mtd (Mpal_0329), UniProt B8GJQ7, EC 1.5.98.1
  5,10-methylenetetrahydromethanopterin + oxidized coenzyme F420-(gamma-L-Glu)(n) + 2 H(+) = 5,10-methenyl-5,6,7,8-tetrahydromethanopterin + reduced coenzyme F420-(gamma-L-Glu)(n) [RHEA:16721]
  Evidence for the pathway: by sequence model
